Enolase (gene ENO, UniProt Q27877, HMDBP13156); also called 2-phospho-D-glycerate hydro-lyase, 2-phosphoglycerate dehydratase

Organism: Schistosoma mansoni
EC: 4.2.1.11
Domains: Enolase_C (PF00113), Enolase_N (PF03952)

Pathways:
glycolysis

Gene Ontology:
Biological process: glycolysis
Cellular component: phosphopyruvate hydratase complex
Molecular function: magnesium ion binding; phosphopyruvate hydratase activity